Direct and indirect intracellular effects of CCN proteins in chronic myeloid leukemia (CML)
CCN2 (Cellular Communication Network factor 2) in the bone marrow microenvironment, normal and malignant hematopoiesis. Roos J. Leguit, et al. J Cell Commun Signal. 2021 Jan 11 ;15(1):25-56. PMC7798015, F4

a Direct and indirect intracellular effects of CCN proteins in chronic myeloid leukemia (CML). CCN1 expression is increased in CML cells, inhibiting apoptosis through enhanced expression of the anti-apoptotic protein BCL2 via the NF-κB pathway, without involvement of AKT or ERK1/2. CCN3 expression is decreased in CML cells, decreasing its inhibitory effect of CCN3 on ERK and AKT phosphorylation, resulting in elevated levels of phosphorylated ERK and AKT. This leads to less apoptosis, presumably via the NF-κB pathway. In addition, decreased CCN3 levels result in less caspase 3 cleavage, thereby also reducing apoptosis. Furthermore, decreased CCN3 levels lead to less inhibition of NOTCH1 signaling, resulting in higher levels of NOTCH. This results in decreased expression of p27, disrupting cell cycle regulation. b Direct and indirect intracellular effects of CCN proteins in acute lymphoblastic leukemia (ALL). The effects have been demonstrated for CCN1 in B- and T-ALL, for CCN2 in B-ALL and for CCN4 in T-ALL cells. In these cells, CCN1, CCN2 as well as CCN4 expression is increased, all inhibiting apoptosis through enhanced expression of the anti-apoptotic protein BCL2. Both CCN1 and CCN2 activate AKT, whereas CCN4 activates AKT as well as ERK1/2. Involvement of the NF-κB pathway has been demonstrated for CCN1 and CCN4. In addition, increased CCN2 and CCN4 levels lead to decreased expression of the pro-apoptotic proteins BIM and BAX, respectively, both resulting in less apoptosis. Furthermore, increased CCN2 levels are associated with decreased p27 expression, thereby affecting cell cycle regulation

Automatic matches of the figure's words to Homo sapiens gene names (unchecked): CCN1, CCN3, NOTCH1, AKT1, NFKB1, CCN2, CCN4, BAX
